# Octadecanamide
KEGG compound C13846
Also called: Stearamide; Stearic acid amide

Properties:
* Formula: C18H37NO
* Exact mass: 283.2875
* Mol weight: 283.49

Classification:
* Lipids > FA  Fatty acyls > FA08 Fatty amides > FA0801 Primary amides

Cross-references:
* PubChem: 854091
* LIPIDMAPS: LMFA08010003
* KNApSAcK: C00037572
* J-GLOBAL: J43.334I
